Pathway figure: Impact of Chromatin Dynamics and DNA Repair on Genomic Stability and Treatment Resistance in Pediatric High-Grade Gliomas
Paper: Impact of Chromatin Dynamics and DNA Repair on Genomic Stability and Treatment Resistance in Pediatric High-Grade Gliomas. Lia Pinto, et al. Cancers (Basel). 2021 Nov;13(22):5678. PMC8616465, F1
Text mining of the figure suggests these Homo sapiens genes: RAD52, RAD51, SSB, AHR
Text mining of the figure suggests these Mus musculus genes: Rad52, Rad51, Ssb, Ahr

Caption: Schematics of the major DSB repair pathways. In NHEJ, the broken ends are bound by the Ku heterodimer, leading to the recruitment and activation of DNA-dependent protein kinase catalytic subunit (DNA-PKcs) and subsequent juxtaposition of the ends, followed by an eventual processing step—for instance, in the case of “dirty” ends produced by IR []—to generate ligatable ends. Central to HR, SSA and MMEJ is a DNA end resection step [] that generates 3′-ended, single-stranded DNA (ssDNA) tails. In MMEJ, a pathway that is promoted by poly(ADP-ribose) Polymerase 1 (PARP1) acting in part to prevent Ku binding to DSBs [], end-resection exposes short regions of complementary sequences (microhomologies) that facilitate end-bridging before processing the non-homologous flaps by the XPF/ERCC1 endonuclease (arrows), filling-in DNA synthesis and ligation. In SSA, homologous sequences exposed by long ssDNA strands are annealed by the RAD52 recombinase [] to generate an intermediate with non-homologous flaps that are clipped by XPF/ERCC1, allowing filling-in DNA synthesis and ligation []. In DSBR, The RAD51 recombinase acts on long resected tails to assemble nucleoprotein filaments (i) that invade the homologous donor sequence to generate a displacement loop (D-loop) (ii) and prime repair DNA synthesis at the invading end, templated by the homologous sequence (iii) []. DSB repair can then proceed via classical DSBR (also called gene conversion) or synthesis-dependent strand annealing (SDSA). In DSBR, capture of the second end by the displaced strand of the D-loop is associated with extended DNA repair synthesis and the formation of a double Holliday junction (dHJ) (iv) whose resolution/dissolution can lead to non-crossovers or crossovers between the sister chromatids. On the other hand, SDSA involves limited DNA synthesis as well as the displacement of the invading strand from the donor sequence and its annealing to the second, unengaged resected end, thereby preventing dHJ formation and crossover products. Single-ended DSBs are formed when the replication fork collapses upon an encounter with, e.g., SSBs or trapped protein-DNA complexes. The repair of seDSBs can occur through HR or BIR mechanisms mediated by the RAD51 or RAD52 recombinase. BIR is initiated by strand invasion to form a D-loop and progresses via D-loop migration. Of note, recent studies suggest that RAD51-dependent BIR can also take place to repair two-ended DSBs in mammals, as previously shown in yeast [,]. BIR mechanisms and HR (DSBR and SDSA) can also take place at telomeres. In cells with intact ATRX/DAXX, the model of Lovejoy et al. [] proposes that telomere cohesion promoted by ATRX fosters “in-register” HR/BIR using the sister telomere, while loss of ATRX promotes “out-of-register” or ectopic HR/BIR, resulting in a net increase in telomere length, as observed in ALT cells. The authors further propose that disruption of a DAXX-dependent function of ATRX promotes BIR over other pathways []. See text for details. For the sake of clarity, only a few of the DNA repair factors involved in DSB repair have been indicated. Created with BioRender.
